B3galnt2 (MGI:MGI:2145517)
GO-CAM causal activity model. Organism: Mus musculus.

Annotated activities:
- B3galnt2 has acetylgalactosaminyltransferase activity [PMID 14724282]
- B3galnt2 acts causally upstream of or within UDP-N-acetylgalactosamine metabolic process [PMID 14724282]